# Xanthine-type bronchodilator
KEGG drug group DG01609

[Class]
- Respiratory system agent
- DG01616  Xanthine derivative

[Members]
- D00691  Dyphylline (USP); Diprophylline (JAN/INN)  <JP>
- D02017  Oxtriphylline (USP); Choline theophyllinate (INN); Choline theophylline (JAN)
- D01771  Proxyphylline (JAN/INN)
- Theophylline
- D00371  Theophylline (JP19)  <JP/US>
- D01712  Theophylline sodium acetate (JAN)
- D06103  Theophylline (USP)
- D06104  Theophylline sodium glycinate (USP)
- Aminophylline
- D00227  Aminophylline (USP/INN)
- D05429  Aminophylline hydrate (JP19)  <JP>
- D11630  Aminophylline dihydrate  <US>
- Etamiphylline
- D07378  Etamiphylline (INN)
- D07923  Etamiphylline hydrochloride
- C07480  Theobromine
- Bamifylline
- D07491  Bamifylline (INN)
- D03051  Bamifylline hydrochloride (USAN)
- D07062  Acefylline piperazine (INN)
- D02884  Ambuphylline (USAN); Bufylline (BAN)
- D03898  Doxofylline (USAN/INN)
- D02985  Arofylline (USAN/INN)
- D04006  Enprofylline (USAN/INN)
- D06012  Tazifylline hydrochloride (USAN)
- D06291  Verofylline (USAN/INN)
